Lipoprotein biosynthesis (diacylglyceryl transfer) in Salmonella typhimurium (strain LT2 / SGSC1412 / ATCC 700720)

Class: Protein modification

Member: Phosphatidylglycerol--prolipoprotein diacylglyceryl transferase, gene lgt (STM3002), UniProt P60959, EC 2.5.1.145
  L-cysteinyl-[prolipoprotein] + a 1,2-diacyl-sn-glycero-3-phospho-(1'-sn-glycerol) = an S-1,2-diacyl-sn-glyceryl-L-cysteinyl-[prolipoprotein] + sn-glycerol 1-phosphate + H(+) [RHEA:56712] PMID:8051048
  Location: Cell inner membrane; Multi-pass membrane protein
  Evidence for the pathway: experimental (PMID:8051048)
